L-isoleucine biosynthesis in Phocaeicola vulgatus (strain ATCC 8482 / DSM 1447 / JCM 5826 / CCUG 4940 / NBRC 14291 / NCTC 11154) (Bacteroides vulgatus)

Class: Amino-acid biosynthesis

Sub-pathway: L-isoleucine from 2-oxobutanoate
Step 3 of 4: Dihydroxy-acid dehydratase, gene ilvD (BVU_2554), UniProt A6L3E7, EC 4.2.1.9
  (2R)-2,3-dihydroxy-3-methylbutanoate => 3-methyl-2-oxobutanoate + H2O [RHEA:24809]
  (2R,3R)-2,3-dihydroxy-3-methylpentanoate => (S)-3-methyl-2-oxopentanoate + H2O [RHEA:27694]
  Cofactors: [2Fe-2S] cluster, Mg(2+)
  Evidence for the pathway: by sequence model
